s-Triazine Degredation

ModelSEED biochemistry holds 20 reactions in this class.

Broader classes: Aromatic Compound Degradation; Degradation/Utilization/Assimilation

Narrower classes: Atrazine Degradation

Pathways whose reactions all fall in this class (8):
- atrazine degradation I (aerobic) (4 reactions)
- atrazine degradation II (4 reactions)
- atrazine degradation III (3 reactions)
- cyanurate degradation (3 reactions)
- deethylsimazine degradation (2 reactions)
- melamine degradation (3 reactions)
- N-cyclopropylmelamine degradation (3 reactions)
- superpathway of atrazine degradation (7 reactions)